Acetylcysteine
Capra hircus, Comparative Toxicogenomics Database, MeSH D000111

Interactions in context:
- Acetylcysteine inhibits the reaction [Glyphosate results in decreased activity of CAT protein] (PMID 34964212)

Effects on cell and tissue processes:
- Acetylcysteine inhibits the reaction [Glyphosate results in increased apoptotic chromosome condensation], in Testis, Germ Cells (PMID 34964212)
- Acetylcysteine inhibits the reaction [Glyphosate results in increased apoptotic process], in Testis, Cells (PMID 34964212)
- Acetylcysteine inhibits the reaction [Glyphosate results in decreased cellular metabolic process], in Testis, Germ Cells (PMID 34964212)
- Acetylcysteine inhibits the reaction [[Glyphosate results in increased detection of oxidative stress] which results in increased abundance of Malondialdehyde], in Testis, Cells (PMID 34964212)
- Acetylcysteine inhibits the reaction [Glyphosate results in decreased glutathione transferase activity], in Testis, Cells (PMID 34964212)
- Acetylcysteine inhibits the reaction [[Glyphosate affects lipid catabolic process] which results in increased abundance of Malondialdehyde], in Testis, Cells (PMID 34964212)
- Acetylcysteine inhibits the reaction [Glyphosate results in decreased superoxide dismutase activity], in Testis, Cells (PMID 34964212)
- Acetylcysteine inhibits the reaction [Glyphosate results in increased vacuole organization], in Testis, Germ Cells (PMID 34964212)
